Pathway: peptidoglycan biosynthesis
Organism: Staphylococcus haemolyticus

Class: Cell wall biogenesis

Member: Glutamate racemase, gene murI, UniProt P52974, EC 5.1.1.3
  L-glutamate = D-glutamate [RHEA:12813]
  Evidence for the pathway: by sequence model
